Pathway figure: Schematic diagram illustrating the proposed mechanism by which tylvalosin tartrate inhibits PRRSV replication
Paper: Tylvalosin tartrate inhibits PRRSV replication by suppressing cellular pyroptosis through the TLR4/NF-κB signaling pathway. Shi-qin Zhang, et al. J Virol. 2026 Jun;100(6). PMC13289024, F9
Text mining of the figure suggests these Homo sapiens genes: TLR4, GSDMD, NLRP3, MYD88

Caption: Schematic diagram illustrating the proposed mechanism by which tylvalosin tartrate inhibits PRRSV replication. The graphic summarizes the main findings: PRRSV infection activates the host TLR4/NF-κB signaling pathway, leading to the transcriptional upregulation of inflammasome components (e.g., NLRP3 and pro-IL-1β) and gasdermin D (GSDMD). This promotes NLRP3 inflammasome assembly, caspase-1 (CASP1) activation, and subsequent cleavage of GSDMD and pro-IL-1β. Cleaved GSDMD-N forms pores in the cell membrane, inducing pyroptotic cell death and the release of mature IL-1β/IL-18, which may facilitate viral spread and inflammation. Tylvalosin tartrate acts upstream by inhibiting the activation of the TLR4/NF-κB pathway, thereby suppressing the entire cascade of pyroptosis and inflammatory cytokine production, ultimately restricting PRRSV replication across multiple viral lineages
